Organism: Mus musculus
Source: CORUM 5.0

Subunits:
Dmd
Snta1
Trpc1

Complex: Trpc1-dystrophin-alpha1-syntrophin complex